Curated chemical-gene interactions, Comparative Toxicogenomics Database
Organism: organism not stated

The compound results in increased expression of mRNA:
- FOS (PMID 12600289)

Compound: Selenium Oxides (MeSH D064588)
